Platelet basic protein (gene PPBP, UniProt P02775, HMDBP02768, locus 4q12-q13); also called Beta-TG, Beta-thromboglobulin, C-X-C motif chemokine 7, CTAP-III, CTAP-III(1-81), Connective tissue-activating peptide III, Connective tissue-activating peptide III(1-81), LA-PF4, LDGF, Leukocyte-derived growth factor, Low-affinity platelet factor IV, MDGF, Macrophage-derived growth factor, NAP-2, NAP-2(1-63), NAP-2(1-66), NAP-2(73), NAP-2(74), Neutrophil-activating peptide 2, Neutrophil-activating peptide 2(1-63), Neutrophil-activating peptide 2(1-66), Neutrophil-activating peptide 2(73), Neutrophil-activating peptide 2(74), PBP, Small-inducible cytokine B7, TC-1, TC-2

Organism: Homo sapiens
Location: Secreted
General function: Involved in cytokine activity
Specific function: LA-PF4 stimulates DNA synthesis, mitosis, glycolysis, intracellular cAMP accumulation, prostaglandin E2 secretion, and synthesis of hyaluronic acid and sulfated glycosaminoglycan. It also stimulates the formation and secretion of plasminogen activator by human synovial cells. NAP-2 is a ligand for CXCR1 and CXCR2, and NAP-2, NAP-2(73), NAP-2(74), NAP-2(1-66), and most potent NAP-2(1-63) are chemoattractants and activators for neutrophils. TC-1 and TC-2 are antibacterial proteins, in vitro released from activated platelet alpha-granules. CTAP-III(1-81) is more potent than CTAP-III desensitize chemokine-induced neutrophil activation
Domains: IL8 (PF00048)

Associated metabolites:
Cyclic AMP; CTAP-III

Gene Ontology:
Component: extracellular region
Function: cytokine activity; chemokine activity; binding; protein binding; receptor binding
Process: immune system process; immune response

References:
PMID 14702039, PMID 15815621, PMID 15489334, PMID 12665801, PMID 15340161, PMID 2007144, PMID 11468158, PMID 2713489, PMID 1826003, PMID 2423119, PMID 10877842, PMID 6572368, PMID 77677, PMID 8950790, PMID 2783111, PMID 2522778, PMID 7890771, PMID 2406364, PMID 9794434, PMID 8034022, PMID 7706245